Picloram
Mus musculus, Comparative Toxicogenomics Database, MeSH D010846

Picloram results in decreased expression of mRNA:
- mt-Atp6, mt-Co1, mt-Cytb, Foxo1, Grin1, mt-Nd1, Prdx1, Prdx2, Prdx3, Prdx4, Prdx5, Prdx6 (PMID 21318024)

Picloram results in increased expression of mRNA:
- Ppargc1a (PMID 21318024)

Interactions in context:
- arginyl-2,'6'-dimethyltyrosyl-lysyl-phenylalaninamide promotes the reaction [Picloram results in decreased expression of ATP6 mRNA] (PMID 21318024)
- arginyl-2,'6'-dimethyltyrosyl-lysyl-phenylalaninamide promotes the reaction [Picloram results in decreased expression of COX1 mRNA] (PMID 21318024)
- arginyl-2,'6'-dimethyltyrosyl-lysyl-phenylalaninamide promotes the reaction [Picloram results in decreased expression of CYTB mRNA] (PMID 21318024)
- arginyl-2,'6'-dimethyltyrosyl-lysyl-phenylalaninamide promotes the reaction [Picloram results in decreased expression of FOXO1 mRNA] (PMID 21318024)
- arginyl-2,'6'-dimethyltyrosyl-lysyl-phenylalaninamide promotes the reaction [Picloram results in decreased expression of GRIN1 mRNA] (PMID 21318024)
- arginyl-2,'6'-dimethyltyrosyl-lysyl-phenylalaninamide inhibits the reaction [Picloram results in decreased expression of ND1 mRNA] (PMID 21318024)
- arginyl-2,'6'-dimethyltyrosyl-lysyl-phenylalaninamide inhibits the reaction [Picloram results in decreased expression of PRDX1 mRNA] (PMID 21318024)
- arginyl-2,'6'-dimethyltyrosyl-lysyl-phenylalaninamide inhibits the reaction [Picloram results in decreased expression of PRDX2 mRNA] (PMID 21318024)
- arginyl-2,'6'-dimethyltyrosyl-lysyl-phenylalaninamide inhibits the reaction [Picloram results in decreased expression of PRDX3 mRNA] (PMID 21318024)
- arginyl-2,'6'-dimethyltyrosyl-lysyl-phenylalaninamide inhibits the reaction [Picloram results in decreased expression of PRDX4 mRNA] (PMID 21318024)
- arginyl-2,'6'-dimethyltyrosyl-lysyl-phenylalaninamide inhibits the reaction [Picloram results in decreased expression of PRDX5 mRNA] (PMID 21318024)
- arginyl-2,'6'-dimethyltyrosyl-lysyl-phenylalaninamide inhibits the reaction [Picloram results in decreased expression of PRDX6 mRNA] (PMID 21318024)
